a 5'-end (N(7)-methyl 5'-triphosphoguanosine)-(2'-O-methyladenosine) in mRNA (cpd42147) in ModelSEED biochemistry

Formed in:
- O2 + 2-Oxoglutarate + a 5'-end (N(7)-methyl 5'-triphosphoguanosine)-(N(6),2'-O-dimethyladenosine) in mRNA <=> CO2 + Succinate + Formaldehyde + a 5'-end (N(7)-methyl 5'-triphosphoguanosine)-(2'-O-methyladenosine) in mRNA (rxn54369)
Consumed in:
- S-Adenosyl-L-methionine + a 5'-end (N(7)-methyl 5'-triphosphoguanosine)-(2'-O-methyladenosine) in mRNA <=> S-Adenosyl-homocysteine + H+ + a 5'-end (N(7)-methyl 5'-triphosphoguanosine)-(N(6),2'-O-dimethyladenosine) in mRNA (rxn49503)